[mycofactocin precursor peptide]-tyrosine decarboxylase
Rhea reaction RHEA:65492

Enzyme classification: EC 1.3.98.7, [mycofactocin precursor peptide]-tyrosine decarboxylase
Equation: [mycofactocin precursor peptide]-C-terminal glycyl-L-valyl-L-tyrosine + S-adenosyl-L-methionine = [mycofactocin precursor peptide]-C-terminal glycyl-N-{[2-(4-hydroxyphenyl)ethenyl]-3-methylbutanamide} + 5'-deoxyadenosine + L-methionine + CO2
Participants:
- [mycofactocin precursor peptide]-C-terminal glycyl-L-valyl-L-tyrosine: GENERIC:16815; reactive part C-terminal Gly-L-Val-L-Tyr residue (CHEBI:156515)
- S-adenosyl-L-methionine [S-adenosyl-L-methionine zwitterion]: CHEBI:59789; formula C15H23N6O5S, charge 1; SMILES C[S+](CC[C@H]([NH3+])C(=O)[O-])C[C@H]1O[C@@H](n2cnc3c(N)ncnc32)[C@H](O)[C@@H]1O
- [mycofactocin precursor peptide]-C-terminal glycyl-N-{[2-(4-hydroxyphenyl)ethenyl]-3-methylbutanamide}: GENERIC:16816; reactive part C-terminal Gly-N-{[(E)-2-(4-hydroxyphenyl)ethenyl]-3-methylbutanamide} residue (CHEBI:156517)
- 5'-deoxyadenosine: CHEBI:17319; formula C10H13N5O3, charge 0; SMILES C[C@H]1O[C@@H](n2cnc3c(N)ncnc32)[C@H](O)[C@@H]1O
- L-methionine [L-methionine zwitterion]: CHEBI:57844; formula C5H11NO2S, charge 0; SMILES CSCC[C@H]([NH3+])C(=O)[O-]
- CO2 [carbon dioxide]: CHEBI:16526; formula CO2, charge 0; SMILES O=C=O
Reaction SMILES (left to right): *NCC(=O)N[C@H](C(=O)N[C@@H](CC1=CC=C(O)C=C1)C(=O)[O-])C(C)C.C[S+](CC[C@H]([NH3+])C(=O)[O-])C[C@H]1O[C@@H](N2C=NC3=C2N=CN=C3N)[C@H](O)[C@@H]1O>>*NCC(=O)N[C@H](C(=O)NC([H])=CC1=CC=C(O)C=C1)C(C)C.C[C@H]1O[C@@H](N2C=NC3=C(N)N=CN=C32)[C@H](O)[C@@H]1O.CSCC[C@H]([NH3+])C(=O)[O-].O=C=O
Status: approved, chemically balanced.
Cross-references: MetaCyc RXN-21239; KEGG R12724

Enzymes curated in Swiss-Prot (4 proteins, 4 organisms):
- Mycobacterium ulcerans (strain Agy99): mftC, Mycofactocin maturase MftC (A0PM49; experimental; PMID:27312813, PMID:28634235)
- Mycolicibacterium smegmatis (strain ATCC 700084 / mc(2)155) (Mycobacterium smegmatis): mftC, Mycofactocin maturase MftC (A0QSB8; experimental; PMID:27158836)
- Mycobacterium tuberculosis (strain ATCC 25618 / H37Rv): mftC, Mycofactocin maturase MftC (P9WJ79; by similarity)
- Mycobacterium tuberculosis (strain CDC 1551 / Oshkosh): mftC, Mycofactocin maturase MftC (P9WJ78; by similarity)

Literature: PMID:28634235, PMID:27158836, PMID:27312813, PMID:30628436
